HSPG signalling
Organism: Mus musculus
Source: CellChatDB v2

Ligand -> receptor pairs (+ joins subunits):
- Hspg2 -> Dag1 (ecm-receptor; KEGG: mmu04512)

Ligand-side genes: Hspg2 (Basement membrane-specific heparan sulfate proteoglycan core protein)
Receptor genes: Dag1 (Dystroglycan 1)